abhydrolase domain-containing protein 17
KEGG ortholog K01076
Symbol: ABHD17
EC: 3.1.2.22

Functional classification:
  KEGG Orthology (KO) > Brite Hierarchies > Protein families: metabolism > Peptidases and inhibitors
  Enzymes > 3. Hydrolases > 3.1  Acting on ester bonds > 3.1.2  Thioester hydrolases > 3.1.2.22  palmitoyl[protein] hydrolase
  Peptidases and inhibitors > Serine peptidases > Family S9: prolyl oligopeptidase family

Genes in model organisms:
  Homo sapiens (human): ABHD17B, ABHD17C, ABHD17A
  Mus musculus (house mouse): Abhd17a, Abhd17b, Abhd17c
  Drosophila melanogaster (fruit fly): CG33096
  Caenorhabditis elegans (nematode): F01D5.8, aho-3
  Arabidopsis thaliana (thale cress): AT1G13610, AT1G32190, AT1G66900, AT2G24320, AT3G01690, AT3G30380, AT4G24760, AT4G31020, AT5G14390, AT5G38220
  Rattus norvegicus (rat): Abhd17a, Abhd17b, Abhd17c
  Danio rerio (zebrafish): abhd17ab, abhd17aa, abhd17c, abhd17b
  Oryza sativa japonica (Japanese rice): 4327946, 4328574, 4331009, 4341592, 4344723, 4345894, 4351997

Cross-references:
  GO: 0008474

References:
  Lin DT and Conibear E. ABHD17 proteins are novel protein depalmitoylases that regulate N-Ras palmitate turnover and subcellular localization. Elife 4:e11306 (2015) doi:10.7554/eLife.11306
